Curated chemical-gene interactions, Comparative Toxicogenomics Database
Organism: Homo sapiens

The compound results in increased expression of protein:
- CDKN1A, TP53 (PMID 15958644)
- MYC, RICTOR (PMID 25897075)
- CTNNB1 (PMID 16968061)
- SNAI1 (PMID 23921149)

The compound results in decreased expression of protein:
- CCND1 (PMID 19196980)
- CDH1 (PMID 23921149)

The compound results in decreased phosphorylation of protein:
- CTNNB1 (PMID 16968061)
- GSK3B (PMID 16170020)

The compound results in increased expression of protein modified form:
- CASP7 (PMID 29974605)

The compound results in increased localization of protein:
- CTNNB1 (PMID 16968065)

The compound results in decreased activity of protein:
- GSK3B (PMID 19823589)

Interactions in context:
- the compound inhibits the reaction [Copper affects the localization of APP protein] (PMID 24610780)
- AR protein results in increased susceptibility to the compound (PMID 21980429)
- leptomycin B inhibits the reaction [the compound results in decreased localization of AR protein] (PMID 21980429)
- the compound results in decreased expression of and results in decreased localization of AR protein (PMID 21980429)
- the compound inhibits the reaction [2-(4-morpholinyl)-8-phenyl-4H-1-benzopyran-4-one inhibits the reaction [Cadmium Chloride results in increased expression of ATF4]] (PMID 24057571)
- the compound inhibits the reaction [sodium arsenite affects the localization of BAX protein] (PMID 17849503)
- the compound inhibits the reaction [sodium arsenite promotes the reaction [BAX protein binds to BAX protein]] (PMID 17849503)
- the compound inhibits the reaction [Immunologic Factors results in decreased expression of BIRC5 protein] (PMID 29974605)
- the compound inhibits the reaction [sodium arsenite results in increased activity of CASP3 protein] (PMID 17849503)
- the compound promotes the reaction [Immunologic Factors results in increased expression of CASP7 protein modified form] (PMID 29974605)
- the compound inhibits the reaction [Tretinoin results in increased degradation of and results in decreased expression of CCND1 protein] (PMID 16024653)
- [the compound results in decreased activity of GSK3B protein] inhibits the reaction [Sirolimus results in decreased expression of CCND1 protein] (PMID 15753396)
- the compound inhibits the reaction [Asbestos, Serpentine results in decreased expression of CDH1 protein] (PMID 26685284)
- the compound inhibits the reaction [celastrol results in decreased expression of CTNNB1 protein] (PMID 31715269)
- the compound inhibits the reaction [Immunologic Factors results in decreased expression of CTNNB1 protein] (PMID 29974605)
- the compound promotes the reaction [Cadmium results in increased expression of and results in increased activity of CTNNB1 protein] (PMID 22884995)
- the compound results in increased expression of and results in decreased phosphorylation of CTNNB1 protein (PMID 19228266)
- FBXW7 protein inhibits the reaction [the compound results in increased expression of RICTOR protein] (PMID 25897075)
- the compound inhibits the reaction [Celecoxib results in increased expression of GDF15] (PMID 17257745)
- PIK3CA protein affects the reaction [the compound results in increased phosphorylation of and results in decreased activity of GSK3B protein] (PMID 19196980)
- the compound inhibits the reaction [cinobufagin results in increased expression of GSK3B protein modified form] (PMID 23164673)
- [the compound results in decreased activity of GSK3B protein] results in decreased susceptibility to [Arachidonic Acid co-treated with Iron] (PMID 19620254)
- [the compound results in decreased activity of GSK3B protein] which results in increased expression of HSPA1A protein alternative form (PMID 20090934)
- the compound results in decreased phosphorylation of and results in decreased activity of GSK3B protein (PMID 21980429)
- the compound results in increased expression of and results in increased phosphorylation of and results in decreased activity of GSK3B protein (PMID 19196980)
- the compound inhibits the reaction [Immunologic Factors results in decreased expression of MYC protein] (PMID 29974605)
- the compound inhibits the reaction [[Doxorubicin co-treated with methylselenic acid] results in increased degradation of PARP1 protein] (PMID 17339365)
- the compound inhibits the reaction [sodium arsenite results in increased cleavage of PARP1 protein] (PMID 17849503)
- the compound promotes the reaction [cinobufagin results in increased expression of PARP1 protein modified form] (PMID 23164673)
- the compound promotes the reaction [cinobufagin results in decreased expression of RELA protein] (PMID 23164673)
- the compound inhibits the reaction [2-(4-morpholinyl)-8-phenyl-4H-1-benzopyran-4-one inhibits the reaction [Cadmium Chloride results in increased expression of SNAI1 protein]] (PMID 25118938)
- the compound inhibits the reaction [Asbestos, Serpentine affects the localization of SNAI1 protein] (PMID 26685284)
- the compound inhibits the reaction [SNCA protein results in decreased abundance of Adenosine Triphosphate] (PMID 24989254)
- the compound inhibits the reaction [sodium arsenite results in increased expression of and affects the localization of TP53 protein] (PMID 17849503)

Effects on cell and tissue processes:
- the compound inhibits the reaction [[Paclitaxel co-treated with Sirolimus] results in increased apoptotic process], in Mammary Glands, Human, Tumor Cells, Cultured (PMID 15753396)
- the compound results in increased cell death, in Mammary Glands, Human, Tumor Cells, Cultured (PMID 15753396)
- the compound promotes the reaction [Cadmium results in increased cell migration], in Bronchi, Epithelial Cells, Cell Line (PMID 22884995)
- the compound promotes the reaction [VPS37A protein results in decreased cell migration], in Esophagus, Cell Line, Tumor (PMID 31152734)
- the compound inhibits the reaction [celastrol results in decreased cellular metabolic process], in HCT116 Cells (PMID 31715269)
- the compound inhibits the reaction [celastrol results in decreased cellular metabolic process], in HT29 Cells (PMID 31715269)
- the compound promotes the reaction [VPS37A protein results in decreased cellular metabolic process], in Esophagus, Cell Line, Tumor (PMID 31152734)
- the compound promotes the reaction [cinobufagin affects positive regulation of apoptotic process], in Bone and Bones, Cell Line, Tumor (PMID 23164673)
- the compound promotes the reaction [Immunologic Factors results in increased positive regulation of apoptotic process], in Lung, Cell Line, Tumor (PMID 29974605)
- [the compound results in decreased activity of GSK3B protein] which results in increased regulation of cell size, in Pulmonary Artery, Myocytes, Smooth Muscle (PMID 20190034)

Compound: SB 216763 (MeSH C417521)
